Curated chemical-gene interactions, Comparative Toxicogenomics Database
Organism: Oryctolagus cuniculus

The compound results in decreased activity of protein:
- PYGM (PMID 37277066)

Compound: baicalein (MeSH C006680)
